# NCOA4
Type: protein
Organism: Homo sapiens
Identifier: Q13772
Protein name: Nuclear receptor coactivator 4

Targets:
NCOA4 up-regulates AR by binding. PMID 10347167
NCOA4 up-regulates PPARG by binding. PMID 10347167
NCOA4 increases the expression of KLK3 by transcriptional regulation (indirect). PMID 18649734